Dinoprostone
Cynomys, Comparative Toxicogenomics Database, MeSH D015232

Effects on cell and tissue processes:
- Dinoprostone results in increased monoatomic ion transport, in Gallbladder (PMID 8420751)
